Cytochrome bd-II oxidase subunit 1 (appC, b0978, UniProt P26459); also called Cytochrome bd-II oxidase subunit I

Organism: Escherichia coli K-12 MG1655
EC: 7.1.1.3
Location: Cell inner membrane; Multi-pass membrane protein
General function: Energy production and conversion
Specific function: Cytochrome oxidase subunit

Reactions
2 Hydrogen ion + Menaquinol 8 + 0.5Oxygen => Water + Menaquinone 8 + 2 Hydrogen ion

Metabolites
Hydrogen ion; Menaquinol 8; Oxygen; Ubiquinol-1; Ubiquinol-8; Ubiquinone-1; Ubiquinone-8; Water

Gene Ontology
Component: cell part; membrane
Function: catalytic activity; oxidoreductase activity
Process: metabolic process; oxidation reduction

References
PMID 9278503, PMID 15919996, PMID 1658595, PMID 16738553, PMID 8905232, PMID 8626304